desethylamiodarone
Gallus gallus, Comparative Toxicogenomics Database, MeSH C036116

Desethylamiodarone binds to protein:
- THRA (PMID 7589780)

Interactions in context:
- desethylamiodarone inhibits the reaction [Triiodothyronine binds to THRA protein] (PMID 7589780)
- desethylamiodarone inhibits the reaction [Triiodothyronine binds to THRA protein alternative form] (PMID 12538616)
